Glycerophospholipid metabolism in Burkholderia vietnamiensis (strain G4 / LMG 22486) (Burkholderia cepacia (strain R1808))

Class: Membrane lipid metabolism

Member: Glycerol-3-phosphate dehydrogenase [NAD(P)+], gene gpsA (Bcep1808_2953), UniProt A4JI41, EC 1.1.1.94
  dihydroxyacetone phosphate + NADH + H(+) => sn-glycerol 3-phosphate + NAD(+) [RHEA:11092]
  dihydroxyacetone phosphate + NADPH + H(+) => sn-glycerol 3-phosphate + NADP(+) [RHEA:11096]
  Location: Cytoplasm
  Evidence for the pathway: by sequence model
